RHEA:72459: fumarate(in) + L-aspartate(out) = fumarate(out) + L-aspartate(in)

Left side:
- fumarate [fumarate(2−)] (inside): CHEBI:29806; formula C4H2O4, charge -2; SMILES O=C([O-])/C=C/C(=O)[O-]
- L-aspartate [L-aspartate(1−)] (outside): CHEBI:29991; formula C4H6NO4, charge -1; SMILES [NH3+][C@@H](CC(=O)[O-])C(=O)[O-]
Right side:
- fumarate [fumarate(2−)] (outside): CHEBI:29806; formula C4H2O4, charge -2; SMILES O=C([O-])/C=C/C(=O)[O-]
- L-aspartate [L-aspartate(1−)] (inside): CHEBI:29991; formula C4H6NO4, charge -1; SMILES [NH3+][C@@H](CC(=O)[O-])C(=O)[O-]
Reaction SMILES (left to right): O=C([O-])/C=C/C(=O)[O-].[NH3+][C@@H](CC(=O)[O-])C(=O)[O-]>>O=C([O-])/C=C/C(=O)[O-].[NH3+][C@@H](CC(=O)[O-])C(=O)[O-]
Status: approved, transport across a membrane, chemically balanced.
Cross-references: EcoCyc TRANS-RXN-379; MetaCyc TRANS-RXN-379

Enzymes curated in Swiss-Prot (5 proteins, 5 organisms):
- Escherichia coli (strain K12): dcuA, C4-dicarboxylate transporter DcuA (P0ABN5; physiological direction left-to-right; experimental; PMID:29995997)
- Escherichia coli O157:H7: dcuA, C4-dicarboxylate transporter DcuA (P0ABN7; physiological direction left-to-right; by similarity)
- Escherichia coli O6:H1 (strain CFT073 / ATCC 700928 / UPEC): dcuA, C4-dicarboxylate transporter DcuA (P0ABN6; physiological direction left-to-right; by similarity)
- Serratia marcescens: dcuA, C4-dicarboxylate transporter DcuA (P40684; physiological direction left-to-right; by similarity)
- Shigella flexneri: dcuA, C4-dicarboxylate transporter DcuA (P0ABN8; physiological direction left-to-right; by similarity)

Literature: PMID:29995997
